ACTL6A
Type: protein
Organism: Homo sapiens
Identifier: O96019
Protein name: Actin-like protein 6A

Curated causal relations that act on it:
- CDK9 (Cyclin-dependent kinase 9) up-regulates the activity of ACTL6A by phosphorylation.
  Evidence (PMID 21699904; Homo sapiens): Collectively, these results suggest that the cdk9 and Cyclin T complex more efficiently phosphorylates Baf53 in vitro.